Pathway: glycolysis
Organism: Prochlorococcus marinus (strain MIT 9313)

Class: Carbohydrate degradation

Sub-pathway: D-glyceraldehyde 3-phosphate and glycerone phosphate from D-glucose
Step 2 of 4: Glucose-6-phosphate isomerase, gene pgi (PMT_0714), UniProt Q7V7M6, EC 5.3.1.9
  alpha-D-glucose 6-phosphate = beta-D-fructose 6-phosphate [RHEA:11816]
  Location: Cytoplasm
  Function: Catalyzes the reversible isomerization of glucose-6-phosphate to fructose-6-phosphate.
  Evidence for the pathway: by sequence model

Sub-pathway: D-glyceraldehyde 3-phosphate from glycerone phosphate
Step 1 of 1: Triosephosphate isomerase, gene tpiA (PMT_0817), UniProt Q7V7D2, EC 5.3.1.1
  D-glyceraldehyde 3-phosphate = dihydroxyacetone phosphate [RHEA:18585]
  Location: Cytoplasm
  Function: Involved in the gluconeogenesis. Catalyzes stereospecifically the conversion of dihydroxyacetone phosphate (DHAP) to D-glyceraldehyde-3-phosphate (G3P).
  Evidence for the pathway: by sequence model

Sub-pathway: pyruvate from D-glyceraldehyde 3-phosphate
Step 2 of 5: Phosphoglycerate kinase, gene pgk (PMT_2106), UniProt Q7V461, EC 2.7.2.3
  (2R)-3-phosphoglycerate + ATP = (2R)-3-phospho-glyceroyl phosphate + ADP [RHEA:14801]
  Location: Cytoplasm
  Evidence for the pathway: by sequence model
Step 3 of 5: 2,3-bisphosphoglycerate-independent phosphoglycerate mutase, gene gpmI (PMT_1446), UniProt Q7V5U5, EC 5.4.2.12
  (2R)-2-phosphoglycerate = (2R)-3-phosphoglycerate [RHEA:15901]
  Cofactors: Mn(2+)
  Function: Catalyzes the interconversion of 2-phosphoglycerate and 3-phosphoglycerate.
  Evidence for the pathway: by sequence model
Step 4 of 5: Enolase, gene eno (PMT_2083), UniProt Q7V483, EC 4.2.1.11
  (2R)-2-phosphoglycerate = phosphoenolpyruvate + H2O [RHEA:10164]
  Cofactors: Mg(2+)
  Location: Cytoplasm. Secreted. Cell surface
  Evidence for the pathway: by sequence model
